HutC regulon
Serratia proteamaculans 568, RegPrecise 3

Biological process: Histidine utilization
Effector: cis-Urocanic acid
Regulator family: GntR/Others
Regulator locus tag: Spro_2078
Regulog: HutC - Enterobacteriales
Regulator type: Transcription factor
Regulation mode: repressor
Size: 12 genes in 4 operons
Method: comparative genomics reconstruction; positions are relative to the first gene's start codon

Regulated operons:
- hutF-hutD. Site: GTATATGTATATACAACTAA at -117 (score 5.3). Genes: hutF (Spro_2079): Formiminoglutamic iminohydrolase (EC 3.5.3.13); hutD (Spro_2080): Conserved hypothetical protein related to histidine degradation.
- hutU-hutH-hisT-hutX-hutW-hutV-hutH2. Site: ATGCTTGTACATACAAGTAT at -20 (score 6.3). Genes: hutU (Spro_0805): Urocanate hydratase (EC 4.2.1.49); hutH (Spro_0804): Histidine ammonia-lyase (EC 4.3.1.3); hisT (Spro_0803): Histidine transport protein (permease); hutX (Spro_0802): Histidine ABC transporter, histidine-binding protein (TC 3.A.1); hutW (Spro_0801): Histidine ABC transporter, permease protein (TC 3.A.1); hutV (Spro_0800): Histidine ABC transporter, ATP-binding protein (TC 3.A.1); hutH2 (Spro_0799): Histidine ammonia-lyase (EC 4.3.1.3).
- hutC. Site: TTAGTTGTATATACATATAC at -80 (score 5.3). Genes: hutC (Spro_2078): Histidine utilization repressor, GntR family.
- hutI-hutG. Site: TTAATTGTATATACAACCAT at -51 (score 5.9). Genes: hutI (Spro_2077): Imidazolonepropionase (EC 3.5.2.7); hutG (Spro_2076): N-formylglutamate deformylase (EC 3.5.1.68).
